UDP-N-acetyl-alpha-D-glucosamine biosynthesis in Xanthomonas oryzae pv. oryzae (strain MAFF 311018)

Class: Nucleotide-sugar biosynthesis

Sub-pathway: N-acetyl-alpha-D-glucosamine 1-phosphate from alpha-D-glucosamine 6-phosphate (route II)
Step 2 of 2: Bifunctional protein GlmU, gene glmU (XOO0673), UniProt Q2P7P9, EC 2.7.7.23, 2.3.1.157
  alpha-D-glucosamine 1-phosphate + acetyl-CoA = N-acetyl-alpha-D-glucosamine 1-phosphate + CoA + H(+) [RHEA:13725]
  N-acetyl-alpha-D-glucosamine 1-phosphate + UTP + H(+) = UDP-N-acetyl-alpha-D-glucosamine + diphosphate [RHEA:13509]
  Cofactors: Mg(2+)
  Location: Cytoplasm
  Function: Catalyzes the last two sequential reactions in the de novo biosynthetic pathway for UDP-N-acetylglucosamine (UDP-GlcNAc). The C-terminal domain catalyzes the transfer of acetyl group from acetyl coenzyme A to glucosamine-1-phosphate (GlcN-1-P) to produce N-acetylglucosamine-1-phosphate (GlcNAc-1-P), which is converted into UDP-GlcNAc by the transfer of uridine 5-monophosphate (from uridine 5-triphosphate), a reaction catalyzed by the N-terminal domain.
  Evidence for the pathway: by sequence model

Sub-pathway: UDP-N-acetyl-alpha-D-glucosamine from N-acetyl-alpha-D-glucosamine 1-phosphate
Step 1 of 1: Bifunctional protein GlmU, gene glmU (XOO0673), UniProt Q2P7P9, EC 2.7.7.23, 2.3.1.157
  alpha-D-glucosamine 1-phosphate + acetyl-CoA = N-acetyl-alpha-D-glucosamine 1-phosphate + CoA + H(+) [RHEA:13725]
  N-acetyl-alpha-D-glucosamine 1-phosphate + UTP + H(+) = UDP-N-acetyl-alpha-D-glucosamine + diphosphate [RHEA:13509]
  Cofactors: Mg(2+)
  Location: Cytoplasm
  Function: Catalyzes the last two sequential reactions in the de novo biosynthetic pathway for UDP-N-acetylglucosamine (UDP-GlcNAc). The C-terminal domain catalyzes the transfer of acetyl group from acetyl coenzyme A to glucosamine-1-phosphate (GlcN-1-P) to produce N-acetylglucosamine-1-phosphate (GlcNAc-1-P), which is converted into UDP-GlcNAc by the transfer of uridine 5-monophosphate (from uridine 5-triphosphate), a reaction catalyzed by the N-terminal domain.
  Evidence for the pathway: by sequence model
